tmtops2a (ZFIN:ZDB-GENE-130129-3)
GO-CAM causal activity model. Organism: Danio rerio.

Annotated activities:
- tmtops2a has photoreceptor activity [PMID 23776409]